Organism: Desulfomicrobium baculatum DSM 4028
Source: RegPrecise 3
Regulator type: Transcription factor
Size: 9 genes in 1 operons
Method: comparative genomics reconstruction; positions are relative to the first gene's start codon

Regulated operons:
- Dbac_2264-Dbac_2265-Dbac_2266-Dbac_2267-Dbac_2268-Dbac_2269-Dbac_2270-Dbac_2271-Dbac_2272. Sites: CCGGCAATTTCTTGCCGG at -348 (score 5.7); GCGGCAATATTTTGCCGT at -169 (score 6.2). Genes: Dbac_2264: TSUP family protein; Dbac_2265: hypothetical membrane protein; Dbac_2266: PAS modulated sigma54 specific transcriptional regulator, Fis family; Dbac_2267: hypothetical protein; Dbac_2268: Signal transduction histidine kinase; Dbac_2269: response regulator receiver protein; Dbac_2270: hypothetical protein; Dbac_2271: Response regulator containing CheY-like receiver, AAA-type ATPase, and DNA-binding domains; Dbac_2272: response regulator receiver sensor signal transduction histidine kinase.

Regulon: DVU2956 regulon
Regulator family: Fis
Regulator locus tag: Dbac_2263
Regulog: DVU2956 - Desulfovibrionales
